# Beta-hexosaminidase (nagZ, PA3005); also called Beta-N-acetylhexosaminidase, N-acetyl-beta-glucosaminidase

Organism: Pseudomonas aeruginosa PAO1
Location: Cytoplasm
General function: Involved in beta-N-acetylhexosaminidase activity
Specific function: Cleaves GlcNAc linked beta-1,4 to MurNAc tripeptides

## Reactions
Water + Globoside <=> N-Acetyl-b-D-galactosamine + Globotriaosylceramide
Water + Chitobiose => 2 N-Acetyl-D-glucosamine + 2 N-Acetylglucosamine

## Pathways
Amino sugar and nucleotide sugar metabolism (pae00520); Glycosaminoglycan degradation (pae00531); Glycosphingolipid biosynthesis - ganglio series (pae00604); Glycosphingolipid biosynthesis - globo series (pae00603); Metabolic pathways (pae01100); Other glycan degradation (pae00511)

## Metabolites
1,6-Anhydro-N-acetylmuramate; 1,6-Anhydrous-N-Acetylmuramyl-tetrapeptide; 1,6-Anhydrous-N-Acetylmuramyl-tripeptide; Chitobiose; N-Acetyl-b-D-galactosamine; N-Acetyl-D-glucosamine; N-Acetyl-D-glucosamine(anhydrous)N-Acetylmuramic acid; N-Acetyl-D-glucosamine(anhydrous)N-Acetylmuramyl-tetrapeptide; N-Acetyl-D-glucosamine(anhydrous)N-Acetylmuramyl-tripeptide; N-Acetylglucosamine; Water

## Gene Ontology
Function: catalytic activity; hydrolase activity; hydrolase activity, acting on glycosyl bonds; hydrolase activity, hydrolyzing O-glycosyl compounds
Process: carbohydrate metabolic process; metabolic process; primary metabolic process